EC 7.6.2.10: ABC-type glycerol 3-phosphate transporter (BRENDA)

Protein:
- Escherichia coli, Homo sapiens [Overduin 1988, Abramson 2004, Lemieux 2005, Law 2007, Tsigelny 2008, D'Rozario 2008, Santoro 2011]
- EM1; Thermoanaerobacterium thermosulfurigenes, Thermoanaerobacterium thermosulfurigenes EM1 [Bahl 1991]
- A0A3P4ARZ2, A0A3P4AR76, TTHV033 (G9MB86) (enzyme complex components encoded by genes ugpA_1, ugpB, and ugpE); Thermus thermophilus, Thermus thermophilus ATCC 27634, Thermus thermophilus DSM 579 [Chandravanshi 2016]
- At4g17550 (O23596), At3g47420 (Q9C5L3), At1g30560 (Q9SA71), At4g25220 (Q9SB41) (5 genes encoding G3Pps; At4g17550 (O23596): AtG3Pp4; gene AtG3Pp4; At3g47420 (Q9C5L3): AtG3Pp1; gene AtG3Pp1; At1g30560 (Q9SA71): AtG3Pp3; 5 genes encoding G3Pps; At4g25220 (Q9SB41): AtG3Pp2; 5 genes encoding G3Pps); Arabidopsis thaliana, Arabidopsis thaliana Columbia [Ramaiah 2011]
- glpT (Q9HTV5); Pseudomonas aeruginosa 1C, Pseudomonas aeruginosa ATCC 15692, Pseudomonas aeruginosa CIP 104116, Pseudomonas aeruginosa DSM 22644, Pseudomonas aeruginosa JCM 14847, Pseudomonas aeruginosa LMG 12228, Pseudomonas aeruginosa PRS 101 [Hirakawa 2018]
- glpT (Q9HTV5) (Ps.a-682 clinical isolate from sputum); Pseudomonas aeruginosa [Hirakawa 2018]
- TTHA0379 (Q5SLB4); Thermus thermophilus, Thermus thermophilus ATCC 27634, Thermus thermophilus DSM 579 [Adhikari 2017]
- ugpA (P10905), ugpE (P10906); Escherichia coli [Sofia 1994]
- ugpB (A5U6I5); Mycobacterium tuberculosis, Mycobacterium tuberculosis ATCC 25177 [Adhikari 2017]
- ugpB (P0AG80); Escherichia coli [Wuttge 2012, Adhikari 2017]

Natural substrates and products:
- GlPt mediates the exchange of glycerol-3-phosphate and phosphate across the membrane; Arabidopsis thaliana, Arabidopsis thaliana Columbia [Ramaiah 2011]
- GlpT is responsible for secondary active transport of substrate across the cell membrane, which is crucial to many cellular and physiological processes, overview; Escherichia coli [Law 2007]
- GltP is an organic phosphate/inorganic phosphate antiporter; Escherichia coli [D'Rozario 2008]
- the GlpT transporter also transports fosfomycin; Pseudomonas aeruginosa, Pseudomonas aeruginosa ATCC 15692, Pseudomonas aeruginosa 1C, Pseudomonas aeruginosa PRS 101, Pseudomonas aeruginosa DSM 22644, Pseudomonas aeruginosa CIP 104116, Pseudomonas aeruginosa LMG 12228, Pseudomonas aeruginosa JCM 14847 [Hirakawa 2018]
- ATP + H2O + glycerol-3-phosphate/out -> ADP + phosphate + glycerol-3-phosphate/in; Escherichia coli [Wuttge 2012]
- ATP + H2O + glycerol-3-phosphate/out -> ADP + phosphate + glycerol-3-phosphate/in (phosphate-limitation inducible uptake system for sn-glycerol-3-phosphate); Escherichia coli [Overduin 1988]
- ATP + H2O + sn-glycerol 3-phosphate-[glycerol 3-phosphate-binding protein][side 1] -> ADP + phosphate + sn-glycerol 3-phosphate[side 2] + [glycerol 3-phosphate-binding protein][side 1]; Pseudomonas aeruginosa, Pseudomonas aeruginosa ATCC 15692, Pseudomonas aeruginosa 1C, Pseudomonas aeruginosa PRS 101, Pseudomonas aeruginosa DSM 22644, Pseudomonas aeruginosa CIP 104116, Pseudomonas aeruginosa LMG 12228, Pseudomonas aeruginosa JCM 14847, Thermus thermophilus, Thermus thermophilus DSM 579, Thermus thermophilus ATCC 27634, Escherichia coli, Mycobacterium tuberculosis, Mycobacterium tuberculosis ATCC 25177 [Hirakawa 2018, Chandravanshi 2016, Adhikari 2017]

Substrates and products:
- a major conformational switching mechanism accounts for ligand transport by MFS proteins; Homo sapiens [Tsigelny 2008]
- glycerol-2-phosphate is not a substrate; Escherichia coli [Wuttge 2012]
- mechanism for substrate translocation across the membrane that involves a rocker-switch-type movement of the protein, transport assays at different conditions using whole cells or purified enzyme, overview; Escherichia coli [Law 2007]
- the Thermus thermophilus UgpB also transports glycerophosphocholine; Thermus thermophilus, Thermus thermophilus DSM 579, Thermus thermophilus ATCC 27634 [Adhikari 2017]
- the enzyme performs G3P/G3P exchange, it shows virtually poor exchange activity using phosphoenolpyruvate, fosfomycin and sulphate, and no activity with glutamate, glutamine, aspartate and ATP. Highest activity in the presence of internal glycerol-3-phosphate and phosphate; Escherichia coli [Santoro 2011]
- ATP + H2O + glycerol-3-phosphate/out -> ADP + phosphate + glycerol-3-phosphate/in; Thermoanaerobacterium thermosulfurigenes, Thermoanaerobacterium thermosulfurigenes EM1, Escherichia coli [Bahl 1991, Overduin 1988, Sofia 1994, Abramson 2004]
- ATP + H2O + glycerol-3-phosphocholine/out -> ADP + phosphate + glycerol-3-phosphocholine/in; Escherichia coli [Wuttge 2012]

Cofactors:
- ATP; Pseudomonas aeruginosa, Thermus thermophilus, Escherichia coli, Mycobacterium tuberculosis [Hirakawa 2018, Chandravanshi 2016, Adhikari 2017]

Metals and ions:
- Mg2+ (required); Pseudomonas aeruginosa, Thermus thermophilus, Escherichia coli, Mycobacterium tuberculosis [Hirakawa 2018, Chandravanshi 2016, Adhikari 2017]

Inhibitors (-):
- not inhibited by phosphate or by the signal transducing protein PhoU or the phosphodiesterase UgpQ; Escherichia coli [Wuttge 2012]
- 4-chloromercuribenzoate (40.5% inhibition at 0.1 mM); Escherichia coli [Santoro 2011]
- bathophenanthroline (96.2% inhibition at 10 mM); Escherichia coli [Santoro 2011]
- fosfomycin (fosfomycin, externally added to the proteoliposomes, poorly inhibits the glycerol-3-phosphate/glycerol-3-phosphate antiport catalyzed by the reconstituted transporter, completely competitive, interaction of fosfomycin with the recombinant and purified GlpT of Escherichia coli reconstituted in liposomes, overview); Escherichia coli [Santoro 2011]
- Mersalyl (71.1% inhibition at 0.1 mM); Escherichia coli [Santoro 2011]
- N-ethylmaleimide (1.5% inhibition at 1 mM); Escherichia coli [Santoro 2011]
- Phthalic acid (48.8% inhibition at 10 mM); Escherichia coli [Santoro 2011]
- pyridoxal 5'-phosphate (98.5% inhibition at 10 mM); Escherichia coli [Santoro 2011]

IC50:
- 6.4 mM for fosfomycin (externally added to the proteoliposomes with reconstituted transporter, pH and temperature not specified in the publication); Escherichia coli [Santoro 2011]

KM:
- kinetics, rocker-switch mechanism of membrane transport by GlpT, overview; Escherichia coli [Law 2007]

Specific activity:
- substrate binding affinity assays; Escherichia coli [Law 2007]

Function:
- fosfomycin is widely used to treat urinary tract and pediatric gastrointestinal infections of bacteria. It is supposed that this antibiotic enters cells via two transport systems, including the bacterial glycerol-3-phosphate transporter, GlpT. Impaired function of GlpT is one mechanism for fosfomycin resistance. Interaction of fosfomycin with the recombinant and purified GlpT of Escherichia coli reconstituted in liposomes, overview; Escherichia coli [Santoro 2011]
- protein UgpB three-dimensional structure comparison with the Thermus thermophilus sugar ABC transporter periplasmic sugar-binding protein; Thermus thermophilus [Chandravanshi 2016]
- evolution (conservation of the signature residues of UgpB proteins, Sec- and Tat-specific signal peptides vary in their length because of different properties associated with them, Sec-predicted UgpB proteins contain a shorter signal peptide compared to Tat-specific, overview); Mycobacterium tuberculosis [Adhikari 2017]
- evolution (conservation of the signature residues of UgpB proteins, Sec- and Tat-specific signal peptides vary in their length because of different properties associated with them, Sec-predicted UgpB proteins contain a shorter signal peptide compared to Tat-specific, overview. The majority of UgpB proteins have Sec-specific tripartite structure in their signal peptide. Sec-predicted UgpB proteins contain highly hydrophobic h-region of the tripartite structure); Escherichia coli, Thermus thermophilus [Adhikari 2017]
- evolution (the enzymes are members of the G3Pp family, lack of functional redundancy in the gene family, and differential expression patterns of the promoter-GUS fusion transgenics for the G3Pp gene family during seedling growth, overview); Arabidopsis thaliana [Ramaiah 2011]
- metabolism (two transport systems (Glp and Ugp) associated with transport of deacylated product such as sn-glycerol-3-phosphate (G3P) and glycerophosphodiester are located in the inner membrane, overview); Thermus thermophilus [Chandravanshi 2016]
- physiological function (oxygen limitation enhances the antimicrobial activity of fosfomycin in Pseudomonas aeruginosa following overexpression of glpT which encodes glycerol-3-phosphate/fosfomycin symporter. Glycerol-3-phosphate is a native substrate of GlpT transporter, and it is a sole carbon source for growth. Cells grown anaerobically exhibit a higher expression of glpT encoding a glycerol-3-phosphate transporter which is responsible for fosfomycin uptake, causing increased intracellular accumulation of the drug. Increased GlpT expression is due to activation by ANR, resulting in increased uptake of the drug fosfomycin leading to increased antibacterial activity. GlpT is only the transporter for fosfomycin uptake in Pseudomonas aeruginosa since it lacks the uhpT gene. Apart from GlpT, Pseudomonas aeruginosa produces chromosomally encoded FosA that confers innate tolerance by inactivating fosfomycin. Fosfomycin is more active under anaerobic conditions to not only strain PAO1 but also the clinical isolate Ps.a-682); Pseudomonas aeruginosa [Hirakawa 2018]
- physiological function (oxygen limitation enhances the antimicrobial activity of fosfomycin in Pseudomonas aeruginosa following overexpression of glpT which encodes glycerol-3-phosphate/fosfomycin symporter. The clinical isolate Ps.a-682 exhibits a promoted biofilm phenotype. Glycerol-3-phosphate is a native substrate of GlpT transporter, and it is a sole carbon source for growth. Cells grown anaerobically exhibit a higher expression of glpT encoding a glycerol-3-phosphate transporter which is responsible for fosfomycin uptake, causing increased intracellular accumulation of the drug. Increased GlpT expression is due to activation by ANR, resulting in increased uptake of the drug fosfomycin leading to increased antibacterial activity. GlpT is only the transporter for fosfomycin uptake in Pseudomonas aeruginosa since it lacks the uhpT gene. Apart from GlpT, Pseudomonas aeruginosa produces chromosomally encoded FosA that confers innate tolerance by inactivating fosfomycin. Fosfomycin is more active under anaerobic conditions to not only strain PAO1 but also the clinical isolate Ps.a-682); Pseudomonas aeruginosa [Hirakawa 2018]
- physiological function (periplasmic UgpB protein is a periplasmic solute (or substrate) binding protein of UgpABCE ATP-binding cassette (ABC) transporter, which mediates the sequestration of either sn-glycerol-3-phosphate (G3P) or glycerophosphocholine (GPC) molecules in the periplasmic space. Mycobacterium tuberculosis UgpB protein is crucial for its optimal growth. UgpB protein from Mycobacterium tuberculosis (MtUgpB) follows the Tat pathway for its translocation to the periplasm during its pathogenesis, probable mode of translocation of UgpB proteins in the plasma membrane via the Tat pathway and the Sec pathway, overview); Mycobacterium tuberculosis [Adhikari 2017]
- physiological function (periplasmic UgpB protein is a periplasmic solute (or substrate) binding protein of UgpABCE ATP-binding cassette (ABC) transporter, which mediates the sequestration of either sn-glycerol-3-phosphate (G3P) or glycerophosphocholine (GPC) molecules in the periplasmic space. UgpB protein from Escherichia coli (EcUgpB) follows the Sec pathway for its translocation to the periplasm during its pathogenesis, probable mode of translocation of UgpB proteins in the plasma membrane via the Tat pathway or the Sec pathway, overview); Escherichia coli [Adhikari 2017]
- physiological function (periplasmic UgpB protein is a periplasmic solute (or substrate) binding protein of UgpABCE ATP-binding cassette (ABC) transporter, which mediates the sequestration of either sn-glycerol-3-phosphate (G3P) or glycerophosphocholine (GPC) molecules in the periplasmic space. UgpB protein from Thermus thermophilus (TtUgpB) follows the Sec pathway for its translocation to the periplasm during its pathogenesis, probable mode of translocation of UgpB proteins in the plasma membrane via the Tat pathway and the Sec pathway, overview); Thermus thermophilus [Adhikari 2017]
- physiological function (the enzyme complex UgpABCE is a ATP-binding cassette (ABC) transporter for sn-glycerol-3-phosphate (G3P). UgpA and UgpE constitute the transmembrane domains (TMDs), UgpC forms the dimer of ATP-hydrolyzing component, and UgpB is the periplasmic substrate binding protein); Thermus thermophilus [Chandravanshi 2016]
- physiological function (the glycerol-3-phosphate transporter is a sugar phosphate/anion antiporter also implicated in phosphate mobilization. G3Pps have a role during seedling growth in Arabidopsis thaliana); Arabidopsis thaliana [Ramaiah 2011]

Expression:
- down-regulated (GlpR is a repressor for the glpT gene expression, no significant difference in glpR expression between both conditions, aerobic and anaerobic growth); Pseudomonas aeruginosa [Hirakawa 2018]
- up-regulated (gene AtG3Pp1 is induced 24fold in the roots of phosphate-deprived seedlings); Arabidopsis thaliana [Ramaiah 2011]
- up-regulated (gene AtG3Pp2 is induced 3fold in the roots of phosphate-deprived seedlings); Arabidopsis thaliana [Ramaiah 2011]
- up-regulated (oxygen limitation leads to overexpression in Pseudomonas aeruginosa. Anaerobic regulator protein ANR is an activator of glpT gene expression, it binds to the DNA fragment from glpT region upstream); Pseudomonas aeruginosa [Hirakawa 2018]
- up-regulated (phosphate deficiency-mediated induction of AtG3Pp4 is evident in both roots and shoots); Arabidopsis thaliana [Ramaiah 2011]
- up-regulated (phosphate deficiency-mediated induction of gene AtG3Pp3 is evident in both roots and shoots); Arabidopsis thaliana [Ramaiah 2011]

Localisation:
- Escherichia coli (EcUgpB) follows the Sec pathway for its translocation to the periplasm during its pathogenesis, probable mode of translocation of UgpB proteins in the plasma membrane via the Tat pathway and the Sec pathway, overview. The random clustering of the proteins clearly suggests that, at least, based on sequence homology of proteins no fundamental distinction can be made between Sec- and Tat-specific UgpB proteins. This is indicative of the plausible inference that the targeting of UgpB proteins to Tat or Sec pathway solely depends upon the characteristics of the signal peptide sequence rather than the whole protein; Escherichia coli [Adhikari 2017]
- Thermus thermophilus (TtUgpB) follows the Sec pathway for its translocation to the periplasm during its pathogenesis, probable mode of translocation of UgpB proteins in the plasma membrane via the Tat pathway and the Sec pathway, overview. The random clustering of the proteins clearly suggests that, at least, based on sequence homology of proteins no fundamental distinction can be made between Sec- and Tat-specific UgpB proteins. This is indicative of the plausible inference that the targeting of UgpB proteins to Tat or Sec pathway solely depends upon the characteristics of the signal peptide sequence rather than the whole protein; Thermus thermophilus [Adhikari 2017]
- UgpB protein from Mycobacterium tuberculosis (MtUgpB) follows the Tat pathway for its translocation to the periplasm during its pathogenesis, probable mode of translocation of UgpB proteins in the plasma membrane via the Tat pathway and the Sec pathway, overview. The random clustering of the proteins clearly suggests that, at least, based on sequence homology of proteins no fundamental distinction can be made between Sec- and Tat-specific UgpB proteins. This is indicative of the plausible inference that the targeting of UgpB proteins to Tat or Sec pathway solely depends upon the characteristics of the signal peptide sequence rather than the whole protein; Mycobacterium tuberculosis [Adhikari 2017]
- inner membrane; Escherichia coli, Thermus thermophilus [Abramson 2004, Law 2007, Chandravanshi 2016]
- inner membrane (with periplasmic and cytoplasmic end); Escherichia coli [Lemieux 2005]
- membrane (probable an integral membrane protein); Thermoanaerobacterium thermosulfurigenes [Bahl 1991]
- membrane (the enzyme contains 12-transmembrane alpha-helical topologies with two six-helix halves connected by a long loop); Homo sapiens [Tsigelny 2008]
- membrane (the enzyme contains 12-transmembrane alpha-helices which form two domains, each of six transmembrane helices, surrounding a central lingand-binding cavity); Escherichia coli [D'Rozario 2008]
- periplasm; Escherichia coli, Mycobacterium tuberculosis, Thermus thermophilus [Adhikari 2017]
- plasma membrane; Arabidopsis thaliana, Escherichia coli, Mycobacterium tuberculosis, Thermus thermophilus [Ramaiah 2011, Adhikari 2017]

Source tissue:
- differential expression patterns of the promoter-GUS fusion transgenics for the G3Pp gene family during seedling growth, overview; Arabidopsis thaliana [Ramaiah 2011]
- anther (expression of AtG3P4); Arabidopsis thaliana [Ramaiah 2011]
- root (expression of AtG3P3); Arabidopsis thaliana [Ramaiah 2011]
- root (expression of AtG3P4); Arabidopsis thaliana [Ramaiah 2011]
- root (expression of AtG3Pp1); Arabidopsis thaliana [Ramaiah 2011]
- root (expression of AtG3Pp2); Arabidopsis thaliana [Ramaiah 2011]
- seedling; Arabidopsis thaliana [Ramaiah 2011]
- shoot (expression of AtG3P4); Arabidopsis thaliana [Ramaiah 2011]
- shoot (expression of AtG3Pp3); Arabidopsis thaliana [Ramaiah 2011]
- silique (expression of AtG3P4); Arabidopsis thaliana [Ramaiah 2011]
- silique (expression of AtG3Pp5); Arabidopsis thaliana [Ramaiah 2011]
- stamen (expression of AtG3Pp5); Arabidopsis thaliana [Ramaiah 2011]

Post-translational modification:
- UgpB proteins contain a conserved signal peptidase cleavage site irrespective of their translocation pathway; Escherichia coli, Mycobacterium tuberculosis, Thermus thermophilus [Adhikari 2017]

Variants:
- GlpT appears to operate via a single binding-site, alternating-acess mechanism; Escherichia coli [Lemieux 2005]
- construction of an in-frame deletion of glpT in PAO1 background, PAO1DELTAglpT; Pseudomonas aeruginosa [Hirakawa 2018]
- generation of a AtG3Pp4 knockdown mutant, phenotype, overview; Arabidopsis thaliana [Ramaiah 2011]
- G149E (site-directed mutagenesis, structure analysis); Homo sapiens [Tsigelny 2008]
- R28C (site-directed mutagenesis, structure analysis); Homo sapiens [Tsigelny 2008]
- R28C/W118R/G149E (site-directed mutagenesis, structure analysis); Homo sapiens [Tsigelny 2008]
- W118R (site-directed mutagenesis, structure analysis); Homo sapiens [Tsigelny 2008]

Subunits:
- interdomain interaction analysis and enzyme structure modelling, steered molecular dynamics simulation, overview; Homo sapiens [Tsigelny 2008]
- the enzyme contains 12 highly flexible transmembrane alpha-helices, H1-H12, which form two domains, each of six transmembrane helices, surrounding a central lingand-binding cavity, molecular dynamic simulations and modelling, comparison of conformational properties with other MFS family members, overview; Escherichia coli [D'Rozario 2008]
- dimer; Pseudomonas aeruginosa [Hirakawa 2018]

pH optimum:
- 8 (assay at); Pseudomonas aeruginosa [Hirakawa 2018]

Temperature optimum:
- 37 °C (assay at); Pseudomonas aeruginosa [Hirakawa 2018]

Crystal structure:
- by vapor diffusion, to 3.3 A resolution; Escherichia coli [Lemieux 2005]
- crystal structure analysis of GlpT for structure modelling; Homo sapiens [Tsigelny 2008]
- in complex with glycerol-3-phosphate, sitting drop vapor diffusion method, using 5 mM CoCl3, 5 mM NiCl2, 5 mM CdCl2, 5 mM MgCl2, 0.1 M HEPES, pH 7.5, 12% (w/v) polyethylene glycol 3350, and 0.3% octyl-beta-D-glucopyranoside; Escherichia coli [Wuttge 2012]
- X-ray structure, GlpT consists of 12 transmembrane helices, which form a N- and C-terminal domain, the structure reveals a large internal cavity, open toward the cytoplasm but completely closed to the periplasm, the substrate-binding site, formed by two arginine residues, is accessible from only one side of the membrane at a time; Escherichia coli [Abramson 2004]

Cloning:
- cloned from plasmid pCT4; Thermoanaerobacterium thermosulfurigenes [Bahl 1991]
- expressed in Escherichia coli BL21 T1 DE3 cells; Escherichia coli [Wuttge 2012]
- expression of His-tagged enzyme in Escherichia coli strain SH116; Escherichia coli [Santoro 2011]
- gene ArG3Pp3, cloning of 5 genes encoding G3Pps, DNA and amino acid sequence determination and analysis, sequence comparison and phylogenetic analysis. Differential expression patterns of the promoter-GUS fusion transgenics for the G3Pp gene family during seedling growth, overview; Arabidopsis thaliana [Ramaiah 2011]
- gene AtG3Pp1, cloning of 5 genes encoding G3Pps, DNA and amino acid sequence determination and analysis, sequence comparison and phylogenetic analysis. Differential expression patterns of the promoter-GUS fusion transgenics for the G3Pp gene family during seedling growth, overview; Arabidopsis thaliana [Ramaiah 2011]
- gene AtG3Pp2, cloning of 5 genes encoding G3Pps, DNA and amino acid sequence determination and analysis, sequence comparison and phylogenetic analysis. Differential expression patterns of the promoter-GUS fusion transgenics for the G3Pp gene family during seedling growth, overview; Arabidopsis thaliana [Ramaiah 2011]
- gene AtG3Pp4, cloning of 5 genes encoding G3Pps, DNA and amino acid sequence determination and analysis, sequence comparison and phylogenetic analysis. Differential expression patterns of the promoter-GUS fusion transgenics for the G3Pp gene family during seedling growth, overview; Arabidopsis thaliana [Ramaiah 2011]
- gene AtG3Pp5, cloning of 5 genes encoding G3Pps, DNA and amino acid sequence determination and analysis, sequence comparison and phylogenetic analysis. Differential expression patterns of the promoter-GUS fusion transgenics for the G3Pp gene family during seedling growth, overview; Arabidopsis thaliana [Ramaiah 2011]
- gene glpT, sequence comparisons with ANR binding site and glpT transcriptional start site, construction of lacZ reporter plasmids to measure promoter activities of glpT in PAO1 and Ps.a-682, and fosA and glpR in PAO1, designated pBBRglpT(PAO1)-P, pBBRglpT(Ps.a-682)-P, pBBRfosA(PAO1)-P, and pBBRglpR(PAO1)-P, respectively; Pseudomonas aeruginosa [Hirakawa 2018]
- gene ugpB, sequence comparisons and phylogenetic analysis; Escherichia coli, Mycobacterium tuberculosis, Thermus thermophilus [Adhikari 2017]
- into vector pBAD-MycHis-A and expressed in LMG194 cells; Escherichia coli [Lemieux 2005]
- operon UgpABCE, sequence comparisons and phylogenetic tree; Thermus thermophilus [Chandravanshi 2016]
- overexpression of His-tagged wild-type enzyme in mutant GlpT-deficient strain SH1200; Escherichia coli [Law 2007]

Purification:
- by Ni-NTA affinity column and size-exclusion chromatography; Escherichia coli [Lemieux 2005]
- Ni-NTA agarose column chromatography; Escherichia coli [Wuttge 2012]
- recombinant His-tagged enzyme 55fold from Escherichia coli strain SH116 by nickel affinity chromatography; Escherichia coli [Santoro 2011]
- recombinant His-tagged wild-type enzyme from mutant GlpT-deficient strain SH1200 by ultracentrifugation and nickel affinity chromatography; Escherichia coli [Law 2007]

Renaturation:
- recombinant enzyme, reconstitution of GlpT into proteoliposomes, overview; Escherichia coli [Law 2007]
- reconstitution of the recombinant His-tagged GlpT into liposomes; Escherichia coli [Santoro 2011]

Names used:
- the enzyme belongs to the major facilitator MFS transporter superfamily; Homo sapiens, Escherichia coli [Tsigelny 2008, D'Rozario 2008]
- G3P transporter; Escherichia coli [Law 2007]
- G3Pp; Arabidopsis thaliana [Ramaiah 2011]
- GlpT; Escherichia coli, Homo sapiens, Arabidopsis thaliana, Pseudomonas aeruginosa [Abramson 2004, Lemieux 2005, Law 2007, Tsigelny 2008, Santoro 2011, Ramaiah 2011, Hirakawa 2018]
- GltP; Escherichia coli [D'Rozario 2008]
- glycerol 3-phosphate transporter; Escherichia coli [Santoro 2011]
- glycerol-3-phosphate antiporter; Escherichia coli [Abramson 2004]
- glycerol-3-phosphate permease; Arabidopsis thaliana [Ramaiah 2011]
- glycerol-3-phosphate transporter; Escherichia coli, Homo sapiens, Arabidopsis thaliana, Pseudomonas aeruginosa [Lemieux 2005, Tsigelny 2008, D'Rozario 2008, Ramaiah 2011, Hirakawa 2018]
- glycerol-3-phosphate/fosfomycin symporter; Pseudomonas aeruginosa [Hirakawa 2018]
- PA5235; Pseudomonas aeruginosa [Hirakawa 2018]
- sn-glycerol-3-phosphate ATP binding cassette transporter; Escherichia coli [Wuttge 2012]
- sn-glycerol-3-phosphate transport system permease; Thermus thermophilus [Chandravanshi 2016]
- sn-glycerol-3-phosphate transport system permease protein; Thermus thermophilus [Chandravanshi 2016]
- sn-glycerol-3-phosphate transporter; Escherichia coli [Law 2007]
- sn-glycerol-3-phosphate-binding periplasmic protein; Thermus thermophilus [Chandravanshi 2016]
- TTHN1_01087; Thermus thermophilus [Chandravanshi 2016]
- TTHN1_01426; Thermus thermophilus [Chandravanshi 2016]
- TTHV033; Thermus thermophilus [Chandravanshi 2016]
- UgpA; Thermus thermophilus [Chandravanshi 2016]
- UgpABCE; Thermus thermophilus [Chandravanshi 2016]
- UgpABCE transporter; Thermus thermophilus [Chandravanshi 2016]
- ugpB; Thermus thermophilus, Escherichia coli, Mycobacterium tuberculosis [Chandravanshi 2016, Adhikari 2017]
- UgpB-AEC2; Escherichia coli [Wuttge 2012]
- ugpC; Thermus thermophilus [Chandravanshi 2016]
- ugpE; Thermus thermophilus [Chandravanshi 2016]

References:
[Bahl 1991] Bahl, H.; Burchardt, G.; Wienecke, A. Nucleotide sequence of two Clostridium thermosulfurogenes EM1 genes homologous to Escherichia coli genes encoding integral membrane components of binding-protein-dependent transport systems (1991), FEMS Microbiol. Lett., 65, 83-87.
[Overduin 1988] Overduin, P.; Boos, W.; Tomassen, J. Nucleotide sequence of the ugp genes of Escherichia coli K-12: homology to the maltose system (1988), Mol. Microbiol., 2, 767-775.
[Sofia 1994] Sofia, H.J.; Burland, V.; Daniels, D.L.; Plunkett, G.3rd.; Blattner, F.R. Analysis of the Escherichia coli genome. V. DNA sequence of the region from 76.0 to 81.5 minutes (1994), Nucleic Acids Res., 22, 2576-2586.
[Abramson 2004] Abramson, J.; Kaback, H.R.; Iwata, S. Structural comparison of lactose permease and the glycerol-3-phosphate antiporter: members of the major facilitator superfamily (2004), Curr. Opin. Struct. Biol., 14, 413-419.
[Lemieux 2005] Lemieux, M.J.; Huang, Y.; Wang, D.N. Crystal structure and mechanism of GlpT, the glycerol-3-phosphate transporter from E. coli (2005), J. Electron Microsc. (Tokyo), 54, i43-i46.
[Law 2007] Law, C.J.; Yang, Q.; Soudant, C.; Maloney, P.C.; Wang, D.N. Kinetic evidence is consistent with the rocker-switch mechanism of membrane transport by GlpT (2007), Biochemistry, 46, 12190-12197.
[Tsigelny 2008] Tsigelny, I.F.; Greenberg, J.; Kouznetsova, V.; Nigam, S.K. Modeling of glycerol-3-phosphate transporter suggests a potential tilt mechanism involved in its function (2008), J. Bioinform. Comput. Biol., 6, 885-904.
[D'Rozario 2008] D'Rozario, R.S.; Sansom, M.S. Helix dynamics in a membrane transport protein: comparative simulations of the glycerol-3-phosphate transporter and its constituent helices (2008), Mol. Membr. Biol., 25, 571-583.
[Santoro 2011] Santoro, A.; Cappello, A.R.; Madeo, M.; Martello, E.; Iacopetta, D.; Dolce, V. Interaction of fosfomycin with the glycerol 3-phosphate transporter of Escherichia coli (2011), Biochim. Biophys. Acta, 1810, 1323-1329.
[Ramaiah 2011] Ramaiah, M.; Jain, A.; Baldwin, J.C.; Karthikeyan, A.S.; Raghothama, K.G. Characterization of the phosphate starvation-induced glycerol-3-phosphate permease gene family in Arabidopsis (2011), Plant Physiol., 157, 279-291.
[Wuttge 2012] Wuttge, S.; Bommer, M.; Jaeger, F.; Martins, B.M.; Jacob, S.; Licht, A.; Scheffel, F.; Dobbek, H.; Schneider, E. Determinants of substrate specificity and biochemical properties of the sn-glycerol-3-phosphate ATP binding cassette transporter (UgpB-AEC2) of Escherichia coli (2012), Mol. Microbiol., 86, 908-920.
[Hirakawa 2018] Hirakawa, H.; Kurabayashi, K.; Tanimoto, K.; Tomita, H. Oxygen limitation enhances the antimicrobial activity of fosfomycin in Pseudomonas aeruginosa following overexpression of glpT which encodes glycerol-3-phosphate/fosfomycin symporter (2018), Front. Microbiol., 9, 1950 .
[Chandravanshi 2016] Chandravanshi, M.; Gogoi, P.; Kanaujia, S.P. Computational characterization of TTHA0379 a potential glycerophosphocholine binding protein of Ugp ATP-binding cassette transporter (2016), Gene, 592, 260-268 .
[Adhikari 2017] Adhikari, R.; Singh, D.; Chandravanshi, M.; Dutta, A.; Kanaujia, S. UgpB, a periplasmic component of the UgpABCE ATP-binding cassette transporter, predominantly follows the Sec translocation pathway (2017), Meta Gene, 13, 129-139 .